Ortholog: urea transport system ATP-binding protein
KEGG ortholog K11963
Symbol: urtE

Pathways:
ABC transporters (map02010)

Functional classification:
KEGG Orthology (KO) > Brite Hierarchies > Protein families: signaling and cellular processes > Transporters
Transporters > ABC transporters, prokaryotic type > Phosphate and amino acid transporters > Urea transporter

Genes in model organisms:
Pseudomonas aeruginosa PAO1: PA4862
Synechocystis sp. PCC 6803: braG_or_livF

Cross-references:
COG: COG0410
TC: 3.A.1.4.4 3.A.1.4.5

References:
Valladares A et al. An ABC-type, high-affinity urea permease identified in cyanobacteria. Mol Microbiol 43:703-15 (2002) doi:10.1046/j.1365-2958.2002.02778.x
Beckers G et al. Molecular identification of the urea uptake system and transcriptional analysis of urea transporter- and urease-encoding genes in Corynebacterium glutamicum. J Bacteriol 186:7645-52 (2004) doi:10.1128/JB.186.22.7645-7652.2004
